Relations of Homo sapiens PALM2AKAP2 in Comparative Toxicogenomics Database, through Pathway Commons
Pathway Commons computed the links between genes from records about chemicals. Many just mean that two genes share a chemical or a treatment in the cited papers.

PALM2AKAP2 has its expression controlled by INS [PMID 28628672]; NOG [PMID 27188386]; PPARG [PMID 16197558]; TGFB1 [PMID 30165855].
PALM2AKAP2 has its state changed by AQP7 [PMID 11972053, 32406909]; AQP9 [PMID 11972053, 19341753, 32406909]; AS3MT [PMID 28537708, 32406909]; CTSL [PMID 23968587, 32406909]; GSTO1 [PMID 16930657, 32406909]; OGA; PNP [PMID 12928150, 19248796, 32406909]; SLCO1B1 [PMID 16479312, 32406909].
PALM2AKAP2 is affected by 17beta-estradiol [PMID 20823114, 30165855]; 3-isobutyl-1-methyl-7H-xanthine [PMID 28628672]; 4,4'-sulfonyldiphenol [PMID 31601247, 34186270]; 8-Br-cAMP [PMID 22079614]; Aflatoxin B2 alpha [PMID 30157460]; Arsenic [PMID 25304211]; Arsenic Trioxide [PMID 20458559]; Bisphenol B [PMID 34186270]; CGP 52608 [PMID 28238834]; Cuprizon [PMID 34122009]; FR900359 [PMID 37730182]; S-(1,2-dichlorovinyl)-L-cysteine [PMID 35811015]; Selenium [PMID 19244175]; Silver [PMID 28959546]; Vitamin E [PMID 19244175]; Zinc deficiency [PMID 18593933]; acrolein [PMID 32699268]; aflatoxin B1 [PMID 20106945, 27153756]; all-trans-retinoic acid [PMID 15498508, 33167477]; alpha-pinene [PMID 32699268]; arsenite(3-) [PMID 32406909]; benzo[a]pyrene [PMID 20106945, 22178795, 26001963, 27901495, 30157460]; benzo[a]pyrene diol epoxide I [PMID 20018196]; benzo[e]pyrene [PMID 30157460]; bis(2-ethylhexyl) phthalate [PMID 31163220].
PALM2AKAP2 is affected by bisphenol A [PMID 31601247, 34186270, 37567409]; bisphenol F [PMID 28628672, 34186270]; bucladesine [PMID 20823114]; caffeine [PMID 35688186]; carcinogenic agent [PMID 22269147]; ciglitazone [PMID 16197558]; cisplatin [PMID 19561079, 27392435]; clozapine [PMID 34122009]; cobalt dichloride [PMID 19320972]; coumarin [PMID 35688186]; crocidolite asbestos [PMID 18687144]; cyclophosphamide [PMID 17403535]; cyclosporin A [PMID 20106945, 25562108]; dexamethasone [PMID 12782123, 28628672]; diallyl trisulfide [PMID 34995734]; dorsomorphin [PMID 27188386]; enzyme inhibitor [PMID 23301498]; ethylparaben [PMID 37690743]; fulvestrant [PMID 31601247]; glycidyl methacrylate [PMID 36641056]; indometacin [PMID 28628672]; lead(0) [PMID 28903495]; leflunomide [PMID 28988120]; lipopolysaccharide [PMID 35811015]; medroxyprogesterone acetate [PMID 20823114].
PALM2AKAP2 is affected by methapyrilene [PMID 30157460]; methylmercury chloride [PMID 28001369]; mutagen [PMID 22269147]; ozone [PMID 32699268]; paracetamol [PMID 21420995]; phenylmercury acetate [PMID 26272509]; poly(ethylene glycol) [PMID 24888373]; silicon dioxide [PMID 25895662]; tamibarotene [PMID 15498508]; testosterone enanthate [PMID 17440010]; trichostatin A [PMID 24935251, 26272509, 27188386]; triclosan [PMID 30510588]; valproic acid [PMID 19101580, 24383497, 24935251, 26272509, 27188386, 28001369 and 1 more]; volatile organic compound [PMID 32699268]; vorinostat [PMID 18769122].
PALM2AKAP2 is in a complex with G3BP1; RORA.